Crm1:Ran GTPase:GTP (Crm1:Ran GTPase:GTP [nucleoplasm])
Signalling relations curated in SPIKE. Organism: Homo sapiens.
Generated from Reactome Crm1_Ran_GTPase_GTP__nucleoplasm_1. Matched to Reactome Crm1:Ran GTPase:GTP [cytosol]. Matched to Reactome Crm1:Ran GTPase:GDP [cytosol]

- Complex with members: XPO1, RAN